Regulon: GabR regulon
Species: Burkholderia vietnamiensis G4
Database: RegPrecise 3
Biological process: Gamma-aminobutyrate utilization
Effector: Gamma-aminobutyric acid
Regulator family: GntR/MocR
Regulator locus tag: Bcep1808_3588, Bcep1808_4394
Regulog: GabR - Burkholderia
Regulator type: Transcription factor
Size: 6 genes in 2 operons
Method: comparative genomics reconstruction; positions are relative to the first gene's start codon

Regulated operons:
Operon gbtA-gbtD-gbtB-gbtC
  Site: GTGGTCC-(16)-ATGGTTC-(9)-GAACCGT at -107 (score 11.7)
  gbtA (Bcep1808_4395): Predicted gamma-aminobutyrate ABC transporter, ATP-binding component
  gbtD (Bcep1808_4396): Predicted gamma-aminobutyrate ABC transporter, periplasmic binding protein
  gbtB (Bcep1808_4397): Predicted gamma-aminobutyrate ABC transporter, permease component
  gbtC (Bcep1808_4398): Predicted gamma-aminobutyrate ABC transporter, permease component
Operon gabT-gabD
  Site: TTGGCTC-(16)-ATGGCTC-(9)-GAGCCAA at -124 (score 11.9)
  gabT (Bcep1808_3589): Gamma-aminobutyrate:alpha-ketoglutarate aminotransferase (EC 2.6.1.19)
  gabD (Bcep1808_3590): Succinate-semialdehyde dehydrogenase [NADP+] (EC 1.2.1.16)
